Reaction: 17-O-acetylnorajmaline = acetylajmaline
Not balanced or not checked.

The same reaction in each source database:
- ModelSEED: 17-O-Acetylnorajmaline = acetylajmaline

Names: RXN-8219.c

Source identifiers: ModelSEED rxn24701
MetaNetX MNXR177125
